Biotin biosynthesis in Cellvibrio japonicus (strain Ueda107) (Pseudomonas fluorescens subsp. cellulosa)

Class: Cofactor biosynthesis

Member: Biotin biosynthesis bifunctional protein BioHC, gene bioC (CJA_0428), UniProt B3PI89, EC 3.1.1.1, 2.1.1.197
  a carboxylic ester + H2O = an alcohol + a carboxylate + H(+) [RHEA:21164]
  malonyl-[ACP] + S-adenosyl-L-methionine = malonyl-[ACP] methyl ester + S-adenosyl-L-homocysteine [RHEA:17105]
Member: 8-amino-7-oxononanoate synthase, gene bioF (CJA_0427), UniProt B3PI88, EC 2.3.1.47
  6-carboxyhexanoyl-[ACP] + L-alanine + H(+) = (8S)-8-amino-7-oxononanoate + holo-[ACP] + CO2 [RHEA:42288]
  Cofactors: pyridoxal 5'-phosphate
  Function: Catalyzes the decarboxylative condensation of pimeloyl-[acyl-carrier protein] and L-alanine to produce 8-amino-7-oxononanoate (AON), [acyl-carrier protein], and carbon dioxide.
  Evidence for the pathway: by sequence model

Sub-pathway: biotin from 7,8-diaminononanoate
Step 1 of 2: ATP-dependent dethiobiotin synthetase BioD, gene bioD (CJA_0429), UniProt B3PI90, EC 6.3.3.3
  (7R,8S)-7,8-diammoniononanoate + CO2 + ATP = (4R,5S)-dethiobiotin + ADP + phosphate + 3 H(+) [RHEA:15805]
  Cofactors: Mg(2+)
  Location: Cytoplasm
  Function: Catalyzes a mechanistically unusual reaction, the ATP-dependent insertion of CO2 between the N7 and N8 nitrogen atoms of 7,8-diaminopelargonic acid (DAPA, also called 7,8-diammoniononanoate) to form a ureido ring.
  Evidence for the pathway: by sequence model
Step 2 of 2: Biotin synthase, gene bioB (CJA_0426), UniProt B3PI87, EC 2.8.1.6
  (4R,5S)-dethiobiotin + (sulfur carrier)-SH + 2 reduced [2Fe-2S]-[ferredoxin] + 2 S-adenosyl-L-methionine = (sulfur carrier)-H + biotin + 2 5'-deoxyadenosine + 2 L-methionine + 2 oxidized [2Fe-2S]-[ferredoxin] [RHEA:22060]
  Cofactors: [4Fe-4S] cluster, [2Fe-2S] cluster
  Evidence for the pathway: by sequence model
